One subsystem of OptFlux repository model iIN800, a genome-scale metabolic model of Saccharomyces cerevisiae S288C: 7 reactions and 7 genes.

- UDP-glucose_C15H24N2O17P2 + alpha-D-glucose 6-phosphate_C6H13O9P -> alpha,alpha'-trehalose 6-phosphate_C12H23O14P + UDP_C9H14N2O12P2 in the cytosol. Trehalose synthase complex regulatory subunit TSL1, encoded by TSL1.
- alpha,alpha'-trehalose 6-phosphate_C12H23O14P -> alpha,alpha-trehalose_C12H22O11 + phosphate_H3O4P in the cytosol. Trehalose-phosphatase (EC 3.1.3.12), encoded by TPS2.
- alpha,alpha-trehalose_C12H22O11 -> 2 alpha-D-glucose_C6H12O6 in the cytosol. Vacuolar acid trehalase (EC 3.2.1.28), encoded by ATH1.
- alpha,alpha-trehalose_C12H22O11 -> 2 alpha-D-glucose_C6H12O6 in the cytosol. Probable trehalase (EC 3.2.1.28), encoded by NTH2.
- alpha,alpha-trehalose_C12H22O11 -> 2 alpha-D-glucose_C6H12O6 in the cytosol. Neutral trehalase (EC 3.2.1.28), encoded by NTH1.
- UDP-glucose_C15H24N2O17P2 + alpha-D-glucose 6-phosphate_C6H13O9P -> alpha,alpha'-trehalose 6-phosphate_C12H23O14P + UDP_C9H14N2O12P2 in the cytosol. Trehalose-6-phosphate synthase (EC 2.4.1.15), encoded by TPS1.
- UDP-glucose_C15H24N2O17P2 + alpha-D-glucose 6-phosphate_C6H13O9P -> alpha,alpha'-trehalose 6-phosphate_C12H23O14P + UDP_C9H14N2O12P2 in the cytosol. Trehalose synthase complex regulatory subunit TPS3 (EC 2.4.1.15), encoded by TPS3.

Genes: ATH1, TSL1, TPS1, TPS2, TPS3, NTH2, NTH1

Subsystem: Trehalose metabolism